RPP2B (SGD:S000002790)
GO-CAM causal activity model. Organism: Saccharomyces cerevisiae S288C.

Annotated activities:
- RPP2B acts in cytoplasmic translation [PMID 1601875]
- RPP2B has protein kinase activator activity [PMID 24391917]
- RPP2B has structural constituent of ribosome [PMID 22096102]
Other statements:
- RPP2B (located in fungal-type vacuole) [PMID 26928762]
- RPP2B (part of cytosolic large ribosomal subunit) [PMID 22096102]